gasdermin D
Class: protein
Family: Gasdermins (GSDM)
Genes: human GSDMD; mouse Gsdmd; rat Gsdmd

Ligands:
- Approved drug: disulfiram (inhibitor, inhibition; pIC50 6.4; mouse; PMID 31191857)
- LDC7559 (inhibitor, inhibition; human; PMID 31191857)